MNXR115888: formyltetrahydrofolate dehydrogenase

Reaction: a tetrahydrofolate (MNXM13027) + CO2 (MNXM13) + NADPH (MNXM738702) = NADP(+) (MNXM5) + an N10-formyltetrahydrofolate (MNXM8615) + H2O (WATER)
Not balanced or not checked.
Compounds:
- a tetrahydrofolate (MNXM13027; metacycM:THF-GLU-N), C19H21N7O5*, charge -1, SMILES [*]C(=O)CC[C@H](NC(=O)C1=CC=C(NC[C@H]2CNC3=C(N2)C(=O)NC(N)=N3)C=C1)C(=O)[O-]
- CO2 (MNXM13; chebi:16526), CO2, charge 0, SMILES O=C=O
- NADPH (MNXM738702; chebi:57783), C21H26N7O17P3, charge -4, SMILES NC(=O)C1=CN([C@@H]2O[C@H](COP(=O)([O-])OP(=O)([O-])OC[C@H]3O[C@@H](N4C=NC5=C4N=CN=C5N)[C@H](OP(=O)([O-])[O-])[C@@H]3O)[C@@H](O)[C@H]2O)C=CC1
- NADP(+) (MNXM5; chebi:58349), C21H25N7O17P3, charge -3, SMILES NC(=O)C1=CC=C[N+]([C@@H]2O[C@H](COP(=O)([O-])OP(=O)([O-])OC[C@H]3O[C@@H](N4C=NC5=C4N=CN=C5N)[C@H](OP(=O)([O-])[O-])[C@@H]3O)[C@@H](O)[C@H]2O)=C1
- an N10-formyltetrahydrofolate (MNXM8615; metacycM:FORMYL-THF-GLU-N), C20H21N7O6*, charge -1, SMILES [*]C(=O)CC[C@H](NC(=O)C1=CC=C(N(C=O)C[C@H]2CNC3=C(N2)C(=O)NC(N)=N3)C=C1)C(=O)[O-]
- H2O (WATER; mnx:WATER), H2O, charge 0, SMILES [H]O[H]
EC numbers: 1.5.1.6 (formyltetrahydrofolate dehydrogenase)

The same reaction in each source database:
- MetaCyc FORMYLTETRAHYDROFOLATE-DEHYDROGENASE-RXN: an N10-formyltetrahydrofolate + H2O + NADP+ = a tetrahydrofolate + CO2 + NADPH + H+
- ModelSEED rxn47501: H2O + NADP + FORMYL-THF-GLU-N = NADPH + CO2 + H+ + THF-GLU-N
